Pathway figure: HIF-1A: oxygen-dependent and inflammation-related pathways
Paper: HIF-1α: a bridge connecting sepsis and acute respiratory distress syndrome. Shi-Yan Liu, et al. Eur J Med Res. 2025;30(NA). PMC12399009, F1
Candidate Homo sapiens genes, from OCR of the figure and alias matching: TNF, PTEN, STAT3, MTOR, PDK1
Candidate Mus musculus genes, from OCR of the figure and alias matching: oh, Tnf, Hif1a, Pten, Stat3, Mtor, Pdk1

Caption: Regulation of HIF-1α: oxygen-dependent and inflammation-related pathways. a Oxygen-dependent pathway regulates HIF-1α levels. Under normoxic conditions, prolyl hydroxylases (PHDs) and factor inhibiting HIF (FIH) hydroxylate specific proline and asparagine residues of HIF-1α. This modification marks HIF-1α for degradation via a chain of biological processes. However, under hypoxic conditions, it inhibits the activity of PHDs and FIH, stabilizing HIF-1α. This stabilized form translocates to the nucleus, where it dimerizes with HIF-1β to form the HIF complex, which then binds to HREs in the regulatory regions of target genes. b Nuclear factor-κB (NF-κB) pathway regulates HIF-1α levels. Activation of inhibitor of kappa B kinase (IKK) leads to phosphorylation and subsequent ubiquitination (Ub) of IκB (Inhibitor of NF-κB) protein, releasing the NF-κB dimer. The free NF-κB translocates to the nucleus, binds DNA, and promotes the transcription of genes that regulate HIF-1α. c Phosphatidylinositol 3-kinase/protein kinase B (PI3K/Akt) pathway regulates HIF-1α levels. Factor stimulation activates PI3K, generating inositol triphosphate (PIP3), a second messenger that activates Akt. Akt subsequently activates the mammalian Target of Rapamycin (mTOR), which contributes to HIF-1α regulation. d Signal transducer and activator of transcription 3 (STAT3) pathway regulates HIF-1α levels. Cytokine-mediated activation of JAK phosphorylates STAT3. The phosphorylated STAT3 forms dimers that compete with the von Hippel–Lindau (pVHL) for binding to HIF-1α, thereby influencing its levels. List of abbreviations: HIF-1α: Hypoxia Inducible Factor-1, PHDs: Prolyl hydroxylases, FIH: Factor inhibiting HIF, HREs: Hypoxia response elements, NF-κB: Nuclear Factor-κB, IKK: Inhibitor of kappa B kinase, Ub: Ubiquitination, IκB: Inhibitor of NF-κB, DNA: Deoxyribonucleic acid, PI3K/Akt: Phosphatidylinositol 3-kinase/protein kinase B, PIP3: Inositol triphosphate, mTOR: Mammalian target of rapamycin, STAT3: Signal transducer and activator of transcription 3, JAK: Janus kinase, pVHL: von Hippel–Lindau
